Kinetic measurements of one enzymatic reaction
Homo sapiens: caspase-6 (EC 3.4.22.59), LMNA (P02545), CASP6 (P55212). Source: A quantitative method for the specific assessment of caspase-6 activity in cell culture (PMID 22140457).
  - forward direction; pH 7.4, 37 °C; concentration(unknown compound) 2e-08 M, kcat 0.057 ± 0.0025 s^-1, Km(Lamin A) 1.411e-08 ± 2.592e-09 M, kcat/Km(Lamin A) 4.055e+06 M^-1 s^-1, concentration(Lamin A) 3e-09 to 4e-07 M

Reaction: H2O + Lamin A <-> Lamin A cleaved (SABIO-RK)